MNXR171138: reaction in the MetaNetX namespace

Reaction: formate + (16R)-deshydroxymethyl-stemmadenine = 17-dehydrostemmadenine + H2O
Mass and charge balanced.
Compounds:
- formate (MNXM39; chebi:15740), CHO2, charge -1, SMILES [H]C(=O)[O-]
- (16R)-deshydroxymethyl-stemmadenine (MNXM746790; chebi:142670), C20H25N2O2, charge 1, SMILES C/C=C1/C[NH+]2CCC3=C(NC4=C3C=CC=C4)[C@H](C(=O)OC)[C@H]1CC2
- 17-dehydrostemmadenine (MNXM746788; chebi:142667), C21H24N2O3, charge 0, SMILES C/C=C1/CN2CCC3=C(NC4=C3C=CC=C4)[C@@](C=O)(C(=O)OC)[C@H]1CC2
- H2O (WATER; mnx:WATER), H2O, charge 0, SMILES [H]O[H]

The same reaction in each source database:
- Rhea 58552: 17-dehydrostemmadenine + H2O = (16R)-deshydroxymethyl-stemmadenine + formate
